Pathway figure: Studies on the Role of circRNAs in Osteoarthritis
Paper: Studies on the Role of circRNAs in Osteoarthritis. Wei Wu, et al. Biomed Res Int. 2021;2021:8231414. PMC8437644, F7
Automatic matches of the figure's words to Homo sapiens gene names (unchecked): CHAD, DSP, AN, CD36, CD47

Caption: ECM-receptor interaction signaling pathway.
